Reaction: dTDP + 3-O-Mycarosylerythronolide B <-> dTDP-beta-L-mycarose + Erythronolide B (SABIO-RK)